Heme O biosynthesis in Methylibium petroleiphilum (strain ATCC BAA-1232 / LMG 22953 / PM1)

Class: Porphyrin-containing compound metabolism

Sub-pathway: heme O from protoheme
Step 1 of 1: Protoheme IX farnesyltransferase, gene ctaB (Mpe_A3173), UniProt A2SKN7, EC 2.5.1.141
  heme b + (2E,6E)-farnesyl diphosphate + H2O = Fe(II)-heme o + diphosphate [RHEA:28070]
  Location: Cell inner membrane; Multi-pass membrane protein
  Function: Converts heme B (protoheme IX) to heme O by substitution of the vinyl group on carbon 2 of heme B porphyrin ring with a hydroxyethyl farnesyl side group.
  Evidence for the pathway: by sequence model
